MNXR175782: RXN-10645.c

Reaction: plectaniaxanthin (MNXM165076) = 1'-hydroxy-gamma-carotene (MNXM5397) + H2O (WATER)
Not balanced or not checked.
Compounds:
- plectaniaxanthin (MNXM165076; metacycM:CPD-11448), C40H56O2, charge 0, SMILES CC1=C(/C=C/C(C)=C/C=C/C(C)=C/C=C/C=C(C)/C=C/C=C(C)/C=C/C=C(C)/C=C/C(O)C(C)(C)O)C(C)(C)CCC1
- 1'-hydroxy-gamma-carotene (MNXM5397; chebi:80133), C40H58O, charge 0, SMILES CC1=C(/C=C/C(C)=C/C=C/C(C)=C/C=C/C=C(C)/C=C/C=C(C)/C=C/C=C(\C)CCCC(C)(C)O)C(C)(C)CCC1
- H2O (WATER; mnx:WATER), H2O, charge 0, SMILES [H]O[H]

The same reaction in each source database:
- ModelSEED rxn20998 (RXN-10645.c): H2O + 1'-Hydroxy-gamma-carotene = 4 H+ + plectaniaxanthin
